Organism: Shewanella frigidimarina NCIMB 400
Source: RegPrecise 3
Regulator type: Transcription factor
Regulation mode: repressor
Size: 5 genes in 2 operons
Method: comparative genomics reconstruction; positions are relative to the first gene's start codon

Regulated operons:
Operon nrdD-nrdG
  Sites: ACACTCTATCTTGTGT at -64 (score 4.7); GCGCTATATATAGTGC at -33 (score 4)
  nrdD (Sfri_2443): Ribonucleotide reductase of class III (anaerobic), large subunit (EC 1.17.4.2)
  nrdG (Sfri_2442): Ribonucleotide reductase of class III (anaerobic), activating protein (EC 1.97.1.4)
Operon nrdA-nrdB-SO2417
  Sites: CCTCACTATCTTGTAT at -254 (score 3.7); ACACCATATCTTGTGT at -223 (score 5)
  nrdA (Sfri_2133): Ribonucleotide reductase of class Ia (aerobic), alpha subunit (EC 1.17.4.1)
  nrdB (Sfri_2134): Ribonucleotide reductase of class Ia (aerobic), beta subunit (EC 1.17.4.1)
  SO2417 (Sfri_2135): Ferredoxin

Regulon: NrdR regulon
Biological process: Deoxyribonucleotide biosynthesis
Effector: Deoxyribonucleotides
Regulator family: NrdR
Regulator locus tag: Sfri_1034
Regulog: NrdR - Shewanellaceae
